Pathway figure: Retrosynthetic pathway for compound 6
Paper: Synthesis of Fucose Derivatives with Thiol Motifs towards Suicide Inhibition of Helicobacter pylori. Mark Reihill, et al. Molecules. 2020 Sep;25(18):4281. PMC7571248, S5
